Regulation of reproductive growth and metabolism by the DAF-2 insulin receptor-like signaling pathway
A PDK1 homolog is necessary and sufficient to transduce AGE-1 PI3 kinase signals that regulate diapause in Caenorhabditis elegans. Suzanne Paradis, et al. Genes Dev. 1999 Jun 1;13(11):1438-1452. PMC316759, F5

Model for regulation of reproductive growth and metabolism by the DAF-2 insulin receptor-like signaling pathway. On DAF-2 activation, AGE-1 generates PtdIns-3,4-P2 and PtdIns-3,4,5-P3 that are required for PDK-1 and AKT-1/AKT-2 activation. Other parallel pathways from DAF-2 are also activated and all signaling converges on DAF-16. See text for details.

Possible Caenorhabditis elegans genes, matched automatically to the figure's text: daf-2, age-1, pdk-1, akt-2, akt-1, daf-16
Possible Homo sapiens genes, matched automatically to the figure's text: IGF1, PI3, PDK2, PDK1, AKT2, AKT1
